Compound: Gambiriin A2
KEGG compound C17773

## Properties
  Formula: C30H28O12
  Exact mass: 580.1581
  Mol weight: 580.53

## Cross-references
  PubChem: 96024092
  KNApSAcK: C00030340
  NIKKAJI: J2.360.343H
